Reaction: D-Glucose + 2,6-Dimethyl-1,4-benzoquinone <-> 2-Dehydro-D-glucose + 2,6-Dimethylhydroquinone (SABIO-RK)

Trametes ochracea: pyranose oxidase (EC 1.1.3.10), p2o (Q7ZA32). Source: Purification and characterization of pyranose oxidase from the white rot fungus Trametes multicolor (PMID 11472941).
  - 2,6-Dimethyl-1,4-benzoquinone + D-Glucose => 2-Dehydro-D-glucose + 2,6-Dimethylhydroquinone; tissue mycelium; rate law Michaelis-Menten; recombinant; pH 6.5, 30 °C; kcat/Km(2,6-Dimethyl-1,4-benzoquinone) 5.8e+04 M^-1 s^-1, Km(2,6-Dimethyl-1,4-benzoquinone) 0.0021 M, Vmax 0.00045 mol s^-1 g^-1, kcat 120 s^-1, concentration(D-Glucose) 0.1 M
  - D-Glucose + 2,6-Dimethyl-1,4-benzoquinone => 2-Dehydro-D-glucose + 2,6-Dimethylhydroquinone; tissue mycelium; rate law Michaelis-Menten; recombinant; pH 4.5, 30 °C; concentration(D-Glucose) 0.1 M, Vmax 0.0007833 mol s^-1 g^-1, kcat/Km(2,6-Dimethyl-1,4-benzoquinone) 2.5e+05 M^-1 s^-1, kcat 210 s^-1, Km(2,6-Dimethyl-1,4-benzoquinone) 0.00083 M